Pathway: coenzyme F420 biosynthesis
Organism: Methanocella paludicola (strain DSM 17711 / JCM 13418 / NBRC 101707 / SANAE)

Class: Cofactor biosynthesis

Member: 2-phospho-L-lactate guanylyltransferase, gene cofC (MCP_2460), UniProt D1Z1G0, EC 2.7.7.68
  (2S)-2-phospholactate + GTP + H(+) = (2S)-lactyl-2-diphospho-5'-guanosine + diphosphate [RHEA:63424]
  Evidence for the pathway: by sequence model
